Caption: Basic process and principles of template-based (A) and template-free (B) nonnatural pathway design methods
Paper: Computational tools for nonnatural pathway design: Algorithms, applications, and challenges. Yushuo Liu, et al. Biodes Res. 2025 Sep;7(3). PMC12709947, F2
Pathway figure: Computational tools for nonnatural pathway design: Algorithms, applications, and challenges
